A KEGG ortholog group

Reactions catalysed
  (3S,5S)-Carbapenam-3-carboxylic acid + 2-Oxoglutarate + Oxygen <=> (5R)-Carbapen-2-em-3-carboxylate + Succinate + CO2 + H2O (R10415)

Pathways
  Carbapenem biosynthesis (map00332)
  Metabolic pathways (map01100)
  Biosynthesis of secondary metabolites (map01110)
  Quorum sensing (map02024)

Modules
  Carbapenem-3-carboxylate biosynthesis, pyrroline-5-carboxylate + malonyl-CoA => carbapenem-3-carboxylate (M00675)

Functional classification
  Enzymes > 1. Oxidoreductases > 1.14  Acting on paired donors, with incorporation or reduction of molecular oxygen > 1.14.20  With 2-oxoglutarate as one donor, and the other dehydrogenated > 1.14.20.3  this ortholog

Name of this ortholog: (5R)-carbapenem-3-carboxylate synthase
KEGG ortholog K18315
Symbol: cpmC, carC
EC: 1.14.20.3

Cross-references
  COG: COG2175

References
  Stapon A et al. Carbapenem biosynthesis: confirmation of stereochemical assignments and the role of CarC in the ring stereoinversion process from L-proline. J Am Chem Soc 125:8486-93 (2003) doi:10.1021/ja034248a
